Organism: Yersinia enterocolitica

Member: Glucose-1-phosphate thymidylyltransferase, gene rmlA, UniProt P55257, EC 2.7.7.24
  dTTP + alpha-D-glucose 1-phosphate + H(+) = dTDP-alpha-D-glucose + diphosphate [RHEA:15225]
  Cofactors: Mg(2+)
  Function: Catalyzes the formation of dTDP-glucose, from dTTP and glucose 1-phosphate, as well as its pyrophosphorolysis.

Pathway: dTDP-6-deoxy-L-altrose biosynthesis (nucleotide-sugar biosynthesis) in Yersinia enterocolitica.
